MNXR115668: acylcarnitine hydrolase

Reaction: (R)-carnitine + a long-chain fatty acid = an O-(long-chain-acyl)-L-carnitine + H2O
Not balanced or not checked.
Compounds:
- (R)-carnitine (MNXM1105737; chebi:16347), C7H15NO3, charge 0, SMILES C[N+](C)(C)C[C@H](O)CC(=O)[O-]
- a long-chain fatty acid (MNXM726854; metacycM:Long-Chain-Fatty-Acids), C13H24O2*, charge -1, SMILES [*]CCCCCCCCCCCCC(=O)[O-]
- an O-(long-chain-acyl)-L-carnitine (MNXM743964; metacycM:O-Long-Chain-Acyl-L-Carnitines), C20H38NO4*, charge 0, SMILES [*]CCCCCCCCCCCCC(=O)O[C@H](CC(=O)[O-])C[N+](C)(C)C
- H2O (WATER; mnx:WATER), H2O, charge 0, SMILES [H]O[H]
EC numbers: 3.1.1.28 (acylcarnitine hydrolase)

The same reaction in each source database:
- MetaCyc ACYLCARNITINE-HYDROLASE-RXN: an O-(long-chain-acyl)-L-carnitine + H2O => L-carnitine + a long-chain fatty acid + H+
- ModelSEED rxn41980: H2O + O-Long-Chain-Acyl-L-Carnitines = H+ + Carnitine + Long-Chain-Fatty-Acids
